Text mining of the figure suggests these Homo sapiens genes: MGAM, GAA, AMY1A, AMY1C, AMY1B, MGAM2, GANC, SI, AMY2B, AMY2A, GYG1, GYG2, GYS1, GYS2, UGP2, ENPP1, ENPP3, GBE1, AGL, PYGM, PYGB, PYGL, PGM2L1, PGM1, PGM2, HK2, HK1, HKDC1, HK3, GPI, GCK, G6PC1, TREH

Caption: Carbohydrate metabolism and glycogen breakdown pathways. Adapted from the KEGG Starch and Sucrose Metabolism pathway, this diagram highlights key enzymes involved in carbohydrate metabolism as identified through over‐representation analysis (ORA). Genes harboring variants in sCOVID‐19 are shown in purple, whereas those in MIS‐C appear in green. Light purple outlines indicate components of the KEGG glycogen degradation pathways (N00718 and N00720), underscoring the prominent role of glycogenolysis in the pathophysiology of severe COVID‐19 and MIS‐C
Paper: Genetic Variants Affect Distinct Metabolic Pathways in Pediatric Multisystem Inflammatory Syndrome and Severe COVID‐19. Alysson Henrique Urbanski, et al. J Med Virol. 2025 Aug 16;97(8). PMC12357531, F6
Pathway figure: Carbohydrate metabolism and glycogen breakdown pathways
